HID1 (chromosome 17 open reading frame 28)
Signalling relations curated in SPIKE. Organism: Homo sapiens.

Interacts with: RCN3 (IP) [PMID 16189514]; RBBP8 (IP) [PMID 16189514]; CBS (IP) [PMID 16189514]